EC 1.14.13.8: flavin-containing monooxygenase (BRENDA) (part 4 of 14)

Substrates and products (continued):
- ethionamide + NADPH + H+ + O2 -> ethionamide S-oxide + NADP+ + H2O; Homo sapiens, Mus musculus [Henderson 2008]
- ethionamide + NADPH + H+ + O2 -> ethionamide S-oxide + NADP+ + H2O (i.e. ETA, S-oxygenation by isozymes FMO1, FMO2, and FMO3); Mus musculus, Homo sapiens [Henderson 2008]
- ethionamide + NADPH + H+ + O2 -> ethionamide S-oxide + NADP+ + H2O (substrate of isoforms FMO1, FMO2, and FMO3); Homo sapiens [Phillips 2017]
- ethionamide + NADPH + O2 + H+ -> 2-ethyl-N-hydroxypyridine-4-carbothioamide + NADP+ + H2O (a thioamide-containing second line antitubercular prodrug); Homo sapiens, Mycobacterium tuberculosis [Qian 2006]
- ethyl phenyl sulfide + NADPH + H+ + O2 -> ethyl phenyl sulfoxide + NADP+ + H2O (sulfoxidation by recombinant PTDH-mFMO fusion protein); Methylophaga sp. [Rioz-Martinez 2011]
- ethylene sulfide + NADPH + O2 -> ?; Mus musculus, Rattus norvegicus, Sus scrofa, Oryctolagus cuniculus [Tynes 1985b]
- ethylene thiourea + NADPH + H+ + O2 -> ?; Homo sapiens [Siddens 2014]
- ethylenethiourea + NADPH + O2 -> ethylenethiourea S-oxide + NADP+ + H2O; Homo sapiens [Koukouritaki 2007]
- ethylenthiourea + NADPH + O2 -> ?; Sus scrofa [Poulsen 1979b]
- ethylhydrazine + NADPH + H+ + O2 <=> ethylhydrazine N-oxide + NADP+ + H2O; Sus scrofa [Prough 1981]
- etionamide + NADPH + H+ + O2 -> etionamide S-oxide + NADP+ + H2O (substrate of FMO1, FMO3, and FMO2.1); Homo sapiens [Francois 2009]
- fenthion + NADPH + O2 -> fenthion sulfoxide + NADP+ (product: 74% (+)-sulfoxide); Homo sapiens [Furnes 2004]
- fenthion + NADPH + O2 -> fenthion sulfoxide + NADP+ + H2O (i.e. O,O-dimethyl O-4-methylthio-m-tolyl phosphorothioate, isozymes FMO1 and FMO3, stereospecifc product formation, overview); Homo sapiens [Furnes 2005, Krueger 2005]
- fenthion + NADPH + O2 -> fenthion sulfoxide + NADP+ + H2O (product: more than 95% (+)-sulfoxide); Homo sapiens [Furnes 2004]
- FMO1 mediates the formation of a reactive intermediate of 4-fluoro-N-methylaniline. FMO1 catalyzes a carbon oxidation reaction coupled with defluorination that leads to the formation of 4-N-methylaminophenol, mechanism, overview. A labile 1-fluoro-4-(methylimino)cyclohexa-2,5-dienol intermediate is formed leading to an electrophilic quinoneimine intermediate; products: (not stated); Homo sapiens [Driscoll 2010]
- GSK5182 + NADPH + H+ + O2 -> (Z)-2-(4-(5-hydroxy-1-(4-hydroxyphenyl)-2-phenylpent-1-en-1-yl)phenoxy)-N,N-dimethylethan-1-amine oxide + NADP+ + H2O (substrate of isoforms FMO1 and FMO3); Homo sapiens [Phillips 2017]
- GSK5182 + NADPH + H+ + O2 -> GSK5182 N-oxide + NADP+ + H2O; Homo sapiens [Catucci 2018]
- hypotaurine + H2O + NAD+ -> taurine + NADH; Rattus norvegicus [Sumizu 1962]
- hypotaurine + O2 + NADH + H+ -> taurine + NAD+ + H2O; Homo sapiens [Veeravalli 2020]
- hypotaurine + O2 + NADPH + H+ -> taurine + NADP+ + H2O; Homo sapiens [Veeravalli 2020]
- imipramine + NADPH + H+ + O2 -> imipramine N-oxide + NADP+ + H2O (an antidepressant, is converted to the N-oxide); Homo sapiens [Phillips 2007a, Phillips 2008]
- imipramine + NADPH + H+ + O2 -> imipramine N-oxide + NADP+ + H2O (substrate of isoform FMO1); Mus musculus, Homo sapiens [Tanino 2017, Phillips 2017]
- imipramine + NADPH + H+ + O2 -> imipramine oxide + NADP+ + H2O; Bos taurus [Aktas 2009]
- imipramine + NADPH + O2 -> ?; Mus musculus, Rattus norvegicus, Sus scrofa, Oryctolagus cuniculus [Tynes 1985b, Clement 1996]
- imipramine + NADPH + O2 -> ? (liver isozyme FMO1); Sus scrofa [Krueger 2005]
- imipramine + NADPH + O2 -> ? (liver microsomes); Ovis aries [Demirdoegen 2005]
- imipramine + NADPH + O2 -> imipramine N-oxide + NADP+ + H2O; Homo sapiens, Canis lupus familiaris [Stevens 2003, Furnes 2004]
- in vitro microsomal Baeyer-Villiger oxidation of pentoxifylline (PTX) by Fmo5 Mus musculus ? in vitro microsomal Baeyer-Villiger oxidation of pentoxifylline (PTX) by Fmo5; products: ? pentoxifylline + NADPH + H+ + O2 Mus musculus pentoxifylline N-oxide + NADP+ + H2O; Mus musculus C57BL/6 [Chen 2019]
- indole + NADPH + H+ + O2 -> indoxyl + NADP+ + H2O; Methylophaga aminisulfidivorans, Methylophaga aminisulfidivorans SK1, Corynebacterium glutamicum, Corynebacterium glutamicum ATCC13032 [Alfieri 2008, Cho 2011, Ameria 2015]
- isopropylhydrazine + NADPH + H+ + O2 <=> isopropylhydrazine N-oxide + NADP+ + H2O; Sus scrofa [Prough 1981]
- isopropylhydrazine + NADPH + O2 -> ?; Rattus norvegicus, Mesocricetus auratus [Prough 1981]
- itopride + NADPH + H+ + O2 -> itopride N-oxide + NADP+ + H2O (a dopamine D2 receptor antagonist, is converted to the N-oxide); Homo sapiens [Phillips 2007a, Phillips 2008]
- itopride + NADPH + H+ + O2 -> itopride N-oxide + NADP+ + H2O (substrate of isoforms FMO1 and FMO3); Homo sapiens [Phillips 2017]
- K11777 + NADPH + H+ + O2 -> K11777 N-oxide + NADP+ + H2O (a cysteine protease inhibitor against Trypanosoma cruzi, is converted to the N-oxide); Homo sapiens [Phillips 2007a]
- K11777 + NADPH + H+ + O2 -> K11777 N-oxide + NADP+ + H2O (substrate of isoform FMO3); Homo sapiens [Phillips 2017]
- L-775,606 + NADPH + H+ + O2 -> 4-(3-(5-(4H-1,2,4-triazol-4-yl)-1H-indol-3-yl)propyl)-1-(3-fluorophenethyl)piperazine 1-oxide + NADP+ + H2O (substrate of isoform FMO3); Homo sapiens [Phillips 2017]
- L-Met-Phe + NADPH + O2 -> (L-Met-S-oxide)-Phe + NADP+ + H2O (isozymes FMO1-FMO4); Homo sapiens [Elfarra 2005]
- L-Met-Phe + NADPH + O2 -> (L-Met-S-oxide)-Phe + NADP+ + H2O (liver microsomes); Oryctolagus cuniculus [Elfarra 2005]
- L-Met-Val + NADPH + O2 -> (L-Met-S-oxide)-Val + NADP+ + H2O (isozymes FMO1-FMO4, low activity by isozyme FMO1); Homo sapiens [Elfarra 2005]
- L-Met-Val + NADPH + O2 -> (L-Met-S-oxide)-Val + NADP+ + H2O (liver microsomes); Oryctolagus cuniculus [Elfarra 2005]
- L-methionine + NADPH + H+ + O2 -> ?; Homo sapiens [Phillips 2007a]
- L-methionine + NADPH + H+ + O2 -> L-methionine S-oxide + NADP+ + H2O; Homo sapiens [Reddy 2010]
- L-methionine + NADPH + H+ + O2 -> methionine S-oxide + NADP+ + H2O (stereochemistry, overview; product: formation of 80% D-isomer); Rattus norvegicus [Novick 2008]
- L-methionine + NADPH + O2 -> L-methionine S-oxide + NADP+ + H2O (free and N-terminally peptide-bound L-methionine, no activity with modified peptide-bound methionine and with N-acetyl-L-methionine, isozymes FMO1-FMO4; product: stereospecificity for formation of the D-isomer, especially by isozyme FMO3); Homo sapiens, Rattus norvegicus, Oryctolagus cuniculus [Elfarra 2005]
- L-Phe-Met + NADPH + O2 -> (L-Met-S-oxide)-Phe + NADP+ + H2O (liver microsomes); Oryctolagus cuniculus [Elfarra 2005]
- L-seleno-methionine + NADPH + O2 -> L-methionine seleno-oxide + NADP+ + H2O (liver microsomes); Oryctolagus cuniculus [Elfarra 2005]
- L-seleno-methionine + NADPH + O2 -> L-methionine seleno-oxide + NADP+ + H2O (purified liver isozymes FMO1 and FMO3); Rattus norvegicus [Elfarra 2005]
- lidocaine + NADPH + O2 -> lidocaine-oxide + NADP+; Sus scrofa [Wu 2004]
- lorcaserin + NADPH + H+ + O2 -> lorcaserin N-oxide + NADP+ + H2O (substrate of isoform FMO1); Homo sapiens [Phillips 2017]
- loxapine + NADPH + H+ + O2 -> 4-(2-chlorodibenzo[b,f][1,4]oxazepin-11-yl)-1-methylpiperazine 1-oxide + NADP+ + H2O (substrate of isoform FMO3); Homo sapiens [Phillips 2017]
- mercaptoimidazole + NADPH + H+ + O2 -> ? (FMO1 and FMO3, no activity with FMO5); Mus musculus [Zhang 2007]
- mercaptoimidazole + NADPH + O2 -> mercaptoimidazole S-oxide + NADP+ + H2O; Homo sapiens [Borbas 2006a]
- methamphetamine + NADPH + H+ + O2 -> ? (a psychostimulant, is converted to the hydroxylamine); Homo sapiens [Phillips 2007a, Phillips 2008]
- methamphetamine + NADPH + H+ + O2 -> methamphetamine N-oxide + NADP+ + H2O (a psychostimulant, is converted to the hydroxylamine); Homo sapiens [Phillips 2007a]
- methamphetamine + NADPH + O2 -> ?; Cavia porcellus, Mus musculus, Rattus norvegicus, Sus scrofa, Oryctolagus cuniculus [Yamada 1990, Tynes 1985b]
- methimazole + NADH + H+ -> ?; Homo sapiens [Veeravalli 2020]
- methimazole + NADPH + H+ + O2 -> ?; Methylophaga aminisulfidivorans, Methylophaga aminisulfidivorans SK1 [Alfieri 2008]
- methimazole + NADPH + H+ + O2 -> ? (FMO1, FMO2, and FMO3); Mus musculus [Siddens 2008]
- methimazole + NADPH + H+ + O2 -> ? (a thyroperoxidase inhibitor); Homo sapiens [Phillips 2007a]
- methimazole + NADPH + H+ + O2 -> ? (a thyroperoxidase inhibitor, is converted to the S-oxide); Homo sapiens [Phillips 2007a]
- methimazole + NADPH + H+ + O2 -> ? (an thyroperoxidase inhibitor, is converted to the S-oxide); Homo sapiens [Phillips 2007a]
- methimazole + NADPH + H+ + O2 -> methimazole N-oxide + NADP+ + H2O; Methylophaga sp., Methylophaga sp. SK1, Macaca fascicularis [Han 2013, Uno 2013]
- methimazole + NADPH + H+ + O2 -> methimazole N-oxide + NADP+ + H2O (N-oxidation); Homo sapiens [Mitchell 2008]
- methimazole + NADPH + H+ + O2 -> methimazole N-oxide + NADP+ + H2O (about 25% of the activityy with substrate benzydamine); Macaca fascicularis [Uno 2013]
- methimazole + NADPH + H+ + O2 -> methimazole N-oxide + NADP+ + H2O (an thyroperoxidase inhibitor, is converted to the S-oxide); Homo sapiens [Phillips 2007a]
- methimazole + NADPH + H+ + O2 -> methimazole S-oxide + NADP+ + H2O; Bos taurus, Homo sapiens [Aktas 2009, Catucci 2017]
- methimazole + NADPH + H+ + O2 -> methimazole S-oxide + NADP+ + H2O (S-oxygenation); Homo sapiens, Mus musculus [Veeravalli 2020]
- methimazole + NADPH + H+ + O2 -> methimazole S-oxide + NADP+ + H2O (i.e. N-methyl-2-mercaptoimidazole); Rattus norvegicus [Novick 2008]
- methimazole + NADPH + H+ + O2 -> methimazole S-oxide + NADP+ + H2O (low activity with FMO2.1, moderate activity with FMO3, high activity with FMO1); Homo sapiens [Francois 2009]
- methimazole + NADPH + H+ + O2 -> methimazole S-oxide + NADP+ + H2O (substrate of isoforms FMO1, FMO2, and FMO3); Homo sapiens [Phillips 2017]
- methimazole + NADPH + H+ -> ?; Homo sapiens [Veeravalli 2020]
- methimazole + NADPH + O2 -> ?; Homo sapiens [Koukouritaki 2007]
- methimazole + NADPH + O2 -> ? (isozyme FMO3); Homo sapiens [Zhou 2006]
- methimazole + NADPH + O2 -> ? (liver microsomes); Ovis aries [Demirdoegen 2005]
- methimazole + NADPH + O2 -> N-methylmethimidazole-2-sulfinic acid + NADP+ + H2O; Sus scrofa, Cavia porcellus, Mus musculus, Rattus norvegicus, Oryctolagus cuniculus, Squalus acanthias, Camelus dromedarius, Oncorhynchus mykiss, Homo sapiens [Ziegler 1978, Yamada 1990, Tynes 1985b, Poulsen 1979b, Paterson 1983, Schlenk 1994, Clement 1996, Raza 2004, Schlenk 2004, Furnes 2004]
- methimazole + NADPH + O2 -> N-methylmethimidazole-2-sulfinic acid + NADP+ + H2O (FMO3 5000 times more efficient than FMO5); Homo sapiens [Overby 1995, Dolphin 2000]
- methimazole + NADPH + O2 -> N-methylmethimidazole-2-sulfinic acid + NADP+ + H2O (recombinant protein expressed in E. coli); Cavia porcellus, Homo sapiens, Rattus norvegicus [Overby 1995, Lattard 2001]
- methiocarb + NADPH + O2 -> methiocarb sulfoxide + NADP+ + H2O (i.e. 4-methylthio-3,5-xylyl methylcarbamate, isozyme FMO1 acts stereospecifically, no activity by isozyme FMO3); Homo sapiens [Furnes 2005]
- methyl 2-phenylethyl sulfide + NADPH + H+ + O2 -> methyl 2-phenylethyl sulfide S-oxide + NADP+ + H2O (sulfoxidation by recombinant PTDH-mFMO fusion protein); Methylophaga sp. [Rioz-Martinez 2011]
- methyl 4-(methylsulfanyl)phenyl ether + NADPH + H+ + O2 -> (R,S)-methyl 4-(methylsulfanyl)phenyl ether S-oxide + NADP+ + H2O (sulfoxidation of the thioanisole derivative by recombinant PTDH-mFMO fusion protein. Enantiomeric reaction with 70% S-enantiomer as product); Methylophaga sp. [Rioz-Martinez 2011]
- methyl 4-methylphenyl sulfide + NADPH + H+ + O2 -> (R,S)-methyl 4-methylphenyl sulfide S-oxide + NADP+ + H2O (sulfoxidation of the thioanisole derivative by recombinant PTDH-mFMO fusion protein. Enantiomeric reaction with 92% S-enantiomer as product); Methylophaga sp. [Rioz-Martinez 2011]
- methyl 4-nitrophenyl sulfide + NADPH + H+ + O2 -> (R,S)-methyl 4-nitrophenyl sulfide S-oxide + NADP+ + H2O (sulfoxidation of the thioanisole derivative by recombinant PTDH-mFMO fusion protein. Enantiomeric reaction with 37% S-enantiomer as product); Methylophaga sp. [Rioz-Martinez 2011]
- methyl 4-tolyl sulfide + NADPH + O2 -> methyl 4-tolyl sulfoxide + NADP+ + H2O; Mus musculus [Rasooly 2007]
- methyl p-tolyl sulfide + NADPH + H+ + O2 -> ?; Homo sapiens [Krueger 2009]
- methyl p-tolyl sulfide + NADPH + H+ + O2 -> ? (FMO1, FMO2, but poor substrate of FMO3); Mus musculus [Siddens 2008]
- methyl p-tolyl sulfide + NADPH + O2 -> methyl p-tolyl sulfoxide + NADP+ + H2O; Homo sapiens [Furnes 2004]
- methyl p-tolyl sulfide + NADPH + O2 -> methyl p-tolyl sulfoxide + NADP+ + H2O (product: 26% R); Oncorhynchus mykiss [Schlenk 2004]
- methyl p-tolyl sulfide + NADPH + O2 -> methyl p-tolyl sulfoxide + NADP+ + H2O (product: stereochemistry: product 49% R-enantiomer); Macaca fascicularis [Sadeque 1993]
- methyl phenyl sulfide + NADPH + H+ + O2 -> (R,S)-methyl phenyl sulfoxide + NADP+ + H2O (sulfoxidation of the thioanisole derivative by recombinant PTDH-mFMO fusion protein. Enantiomeric reaction with 35% S-enantiomer as product); Methylophaga sp. [Rioz-Martinez 2011]
- methyl-4-tolyl sulfide + NADPH + H+ + O2 -> ?; Homo sapiens [Siddens 2014]
- methylmercaptan + NADPH + H+ + O2 -> ? + NADP+ + H2O; Homo sapiens [Castrignano 2010]
- methylphenylsulfide + NADPH + O2 -> ?; Mus musculus, Rattus norvegicus, Sus scrofa, Oryctolagus cuniculus [Tynes 1985b]
- MK-0457 + NADPH + H+ + O2 -> MK-0457 N-oxide + NADP+ + H2O (substrate of isoforms FMO1 and FMO3); Homo sapiens [Phillips 2017]
- MK-0767 methyl sulfide + NADPH + H+ + O2 -> ? (a peroxisome proliferator receptor activator, is converted to the S-oxide); Homo sapiens [Phillips 2007a]
- MK-0767 methyl sulfide + NADPH + H+ + O2 -> ? (substrate of isoforms FMO1 and FMO3); Homo sapiens [Phillips 2017]
- moclobemide + NADPH + H+ + O2 -> moclobemide N-oxide + NADP+ + H2O (substrate of isoform FMO3); Homo sapiens [Phillips 2017]
- N,N,N-trimethylamine + NADPH + H+ + O2 -> N,N,N-trimethylamine N-oxide + NADP+ + H2O; Homo sapiens [Lang 1998]
- N,N-diallyltryptamine + NADPH + H+ + O2 -> N,N-diallyltryptamine N-oxide + NADP+ + H2O (substrate of isoform FMO3); Homo sapiens [Phillips 2017]
- N,N-dimethyl-3-[2-(trifluoromethyl)-10H-phenothiazin-10-yl]propan-1-amine + NADPH + H+ + O2 -> ? (3-DPT, a phenothiazine analogue, N-oxygenation by FMO1 and FMO3, no activity with FMO5); Mus musculus [Zhang 2007]
- N,N-dimethyl-5-[2-(trifluoromethyl)-10H-phenothiazin-10-yl]pentan-1-amine + NADPH + H+ + O2 -> ? (5-DPT, a phenothiazine analogue, N-oxygenation by FMO1, FMO3, and FMO5); Mus musculus [Zhang 2007]
- N,N-dimethyl-8-[2-(trifluoromethyl)-10H-phenothiazin-10-yl]octan-1-amine + NADPH + H+ + O2 -> ? (8-DPT, a phenothiazine analogue, N-oxygenation by FMO1, FMO3, and FMO5); Mus musculus [Zhang 2007]
- N,N-dimethylaniline + NADPH + H+ + O2 -> N,N-dimethylaniline N-oxide + NADP+ + H2O; Homo sapiens [Matsumoto 2021]
- N,N-dimethylaniline + NADPH + H+ + O2 <=> N,N-dimethylaniline N-oxide + NADP+ + H2O; Sus scrofa, Squalus acanthias [Prough 1981, Schlenk 1994, Wu 1994]
- N,N-dimethylaniline + NADPH + O2 -> N,N-dimethylaniline N-oxide + NADP+ + H2O; Sus scrofa, Mus musculus, Oryctolagus cuniculus, Rattus norvegicus, Mesocricetus auratus, Cavia porcellus, Squalus acanthias, Scophthalmus maximus, Camelus dromedarius [Ziegler 1966, Poulsen 1976, Ziegler 1978, Poulsen 1979a, Tynes 1985a, Prough 1981, Beaty 1981a, Beaty 1981b, Guan 1991, Gasser 1990, Lawton 1990, Yamada 1990, Tynes 1985b, Poulsen 1979b, Paterson 1983, Schlenk 1994, Wu 1994, Peters 1995, Raza 2004]
- N-(3R)-1-azabicyclo[2.2.2]oct-3-ylfuro[2,3-c]pyridine-5-carboxamide + NADPH + H+ + O2 -> (R)-3-(furo[2,3-c]pyridine-5-carboxamido)quinuclidine 1-oxide + NADP+ + H2O (substrate of isoforms FMO1 and FMO3); Homo sapiens [Phillips 2017]
- N-aminohomopiperidine + NADPH + O2 -> ?; Rattus norvegicus, Sus scrofa, Mesocricetus auratus [Prough 1981]
- N-aminomorpholine + NADPH + H+ + O2 <=> N-aminomorpholine N-oxide + NADP+ + H2O; Sus scrofa [Prough 1981]
- N-aminomorpholine + NADPH + O2 -> ?; Rattus norvegicus, Mesocricetus auratus [Prough 1981]
- N-aminopiperidine + NADPH + O2 -> ?; Rattus norvegicus, Mesocricetus auratus [Prough 1981]
- N-aminopiperidine + NADPH + O2 -> tetrazene + NADP+ + H2O + ?; Rattus norvegicus, Sus scrofa, Mesocricetus auratus, Mus musculus [Prough 1981, Tynes 1985b]
- N-aminopyrrolidine + NADPH + H+ + O2 <=> N-aminopyrrolidine N-oxide + NADP+ + H2O; Sus scrofa [Prough 1981]
- N-aminopyrrolidone + NADPH + O2 -> ?; Rattus norvegicus, Mesocricetus auratus [Prough 1981]
- N-deacetyl ketoconazole + NADPH + H+ + O2 -> ? (an antifungal agent, is converted to the N-hydroxyl); Homo sapiens [Phillips 2007a]
- N-deacetyl ketoconazole + NADPH + H+ + O2 -> N-deacetyl ketoconazole N-oxide + NADP+ + H2O (an antifungal agent, is converted to the N-hydroxyl); Homo sapiens [Phillips 2007a]
- N-deacetyl ketoconazole + NADPH + H+ + O2 -> N-deacetyl ketoconazole N-oxide + NADP+ + H2O (substrate of isoform FMO1); Homo sapiens [Phillips 2017]
- N-deacetyl ketoconazole + NADPH + H+ + O2 -> N-deacetyl ketoconazole N-oxide + NADP+ + H2O (substrate of isoform FMO3); Homo sapiens [Phillips 2017]
- n-decylamine + NADPH + O2 -> 1-nitrosodecane + NADP+ + H2O (lung enzyme active, liver enzyme not); Mus musculus, Oryctolagus cuniculus [Tynes 1985a]
- N-methyl-1,2,3,4-tetrahydroisoquinoline + NADPH + O2 -> ?; Rattus norvegicus [Kawaji 1995]
- N-methyl-tamoxifen + NADPH + O2 -> N-methyl-tamoxifen N-oxide + NADP+ + H2O (recombinant isozymes FMO1 and FMO3); Homo sapiens [Krueger 2006b]
- n-octylamine + NADPH + O2 -> 1-nitrosooctane + NADP+ + H2O (lung enzyme active, liver enzyme not); Mus musculus, Oryctolagus cuniculus [Tynes 1985a]
- n-octylamine + NADPH + O2 -> 1-nitrosooctane + NADP+ + H2O (recombinant protein expressed in E. coli); Cavia porcellus, Homo sapiens [Overby 1995]
- n-propylhydrazine + NADPH + H+ + O2 <=> N-propylhydrazine N-oxide + NADP+ + H2O; Sus scrofa [Prough 1981]
- naphthylthiourea + NADPH + O2 -> naphthylthiourea S-oxide + NADP+ + H2O (isozyme FMO2); Homo sapiens, Oryctolagus cuniculus [Krueger 2005]
- nicotine + NADPH + H+ + O2 -> (S)-nicotine N1-oxide + NADP+ + H2O (substrate of isoform FMO3); Homo sapiens [Phillips 2017]
- nicotine + NADPH + H+ + O2 -> nicotine N-oxide + NADP+ + H2O; Methylophaga aminisulfidivorans [Alfieri 2008]
- nicotine + NADPH + H+ + O2 -> nicotine N-oxide + NADP+ + H2O (a stimulant, is converted to the trans-N-oxide); Homo sapiens [Phillips 2007a]
- nomifensine + NADPH + H+ + O2 -> ? (substrate of isoforms FMO3 and FMO5); Homo sapiens [Phillips 2017]
- NSC645809 + NADPH + H+ + O2 -> N,N-diethyl-2-((8-hydroxy-6-oxo-6H-imidazo[4,5,1-de]acridin-5-yl)amino)ethan-1-amine oxide + NADP+ + H2O (substrate of isoforms FMO1 and FMO3); Homo sapiens [Phillips 2017]
- olanzapine + NADPH + H+ + O2 -> 1-methyl-4-(2-methyl-10H-benzo[b]thieno[2,3-e][1,4]diazepin-4-yl)piperazine 1-oxide + NADP+ + H2O (substrate of isoform FMO3); Homo sapiens [Phillips 2017]
- olopatadine + NADPH + H+ + O2 -> olopatadine N-oxide + NADP+ + H2O (an antihistamininc drug, is converted to the N-oxide); Homo sapiens [Phillips 2007a, Phillips 2008]
- olopatadine + NADPH + H+ + O2 -> olopatadine N-oxide + NADP+ + H2O (substrate of isoforms FMO1 and FMO3); Homo sapiens [Phillips 2017]
- orphenadrine + NADPH + H+ + O2 -> orphenadrine N-oxide + NADP+ + H2O (an anticholinergic drug); Homo sapiens [Phillips 2007a]
- p-chloro-N-methylaniline + NADPH + O2 -> ?; Mus musculus, Rattus norvegicus, Sus scrofa, Oryctolagus cuniculus [Tynes 1985b]
- p-tolyl sulfide + NADPH + O2 -> p-tolyl sulfoxide + NADP+ + H2O (S-oxidase activity); Homo sapiens, Canis lupus familiaris [Stevens 2003]
- pargyline + NADPH + H+ + O2 -> pargyline N-oxide + NADP+ + H2O (substrate of isoforms FMO1 and FMO3); Homo sapiens [Phillips 2017]
- pargyline + NADPH + O2 -> ? (inhibitor of monoaminoxidase B); Sus scrofa [Wu 1995]
- pentoxifylline + NADPH + H+ + O2 -> pentoxifylline N-oxide + NADP+ + H2O; Mus musculus C57BL/6 [Chen 2019]
- phenyl propyl sulfide + NADPH + H+ + O2 -> phenyl propyl sulfide S-oxide + NADP+ + H2O (sulfoxidation by recombinant PTDH-mFMO fusion protein); Methylophaga sp. [Rioz-Martinez 2011]
- phenylhydrazine + NADPH + H+ + O2 <=> phenylhydrazine N-oxide + NADP+ + H2O; Sus scrofa [Prough 1981]
- phenylhydrazine + NADPH + O2 -> ?; Rattus norvegicus, Mesocricetus auratus [Prough 1981]
- phenylthiourea + NADPH + O2 -> ?; Cavia porcellus, Mus musculus, Rattus norvegicus, Sus scrofa, Oryctolagus cuniculus [Yamada 1990, Tynes 1985b, Poulsen 1979b]
- phenylthiourea + NADPH + O2 -> phenylthiourea S-oxide + NADP+ + H2O (isozyme FMO2); Homo sapiens, Oryctolagus cuniculus [Krueger 2005]
- phorate + NADPH + H+ + O2 -> ? (a thioether-containing organophosphate insecticide); Homo sapiens [Phillips 2007a]
- phospho-sulindac + NADPH + H+ + O2 -> ? (substrate of isoforms FMO1, FMO3, and FMO5); Homo sapiens [Phillips 2017]
- primaquine + NADPH + H+ + O2 -> ? (substrate of isoform FMO3); Homo sapiens [Phillips 2017]
- procarbazine + NADPH + H+ + O2 <=> procarbazine N-oxide + NADP+ + H2O; Sus scrofa [Prough 1981]
- procarbazine + NADPH + O2 -> ?; Rattus norvegicus, Mesocricetus auratus [Prough 1981]
- propranolol + NADPH + O2 -> propranolol-hydroxylamine + NADP+; Sus scrofa [Wu 2004]
- pyrazolacridine + NADPH + H+ + O2 -> pyrazolacridine N-oxide + NADP+ + H2O (an antitumor drug, is converted to the N-oxide); Homo sapiens [Phillips 2007a]
- pyrazolacridine + NADPH + H+ + O2 -> pyrazolacridine N-oxide + NADP+ + H2O (substrate of isoform FMO3); Homo sapiens [Phillips 2017]
- pyrazoloacridine + NADPH + O2 -> pyrazoloacridine N-oxide + NADP+ + H2O; Homo sapiens [Reid 2004]
- quazepam + NADPH + H+ + O2 -> 7-chloro-5-(2-fluorophenyl)-1-(2,2,2-trifluoroethyl)-1,3-dihydro-2H-benzo[e][1,4]diazepin-2-one + NADP+ + H2O (substrate of isoform FMO1); Homo sapiens [Phillips 2017]
- R(-)-deprenyl + NADPH + O2 -> ? (inhibitor of monoaminoxidase B); Sus scrofa [Wu 1995]

References:
[Ziegler 1966] Ziegler, D.M.; Pettit, F.H. Microsomal oxidases. I. The isolation and dialkylarylamine oxygenase activity of pork liver microsomes (1966), Biochemistry, 5, 2932-2938.
[Poulsen 1976] Poulsen, L.L.; Sofer, S.S.; Ziegler, D.M. Properties and applications of an immobilized mixed-function hepatic drug oxidase (1976), Methods Enzymol., 44, 849-856.
[Ziegler 1978] Ziegler, D.M.; Poulsen, L.L. Hepatic microsomal mixed-function amine oxidase (1978), Methods Enzymol., 52, 142-151.
[Poulsen 1979a] Poulsen, L.L.; Ziegler, D.M. The liver microsomal FAD-containing monooxygenase. Spectral characterization and kinetic studies (1979), J. Biol. Chem., 254, 6449-6455.
[Tynes 1985a] Tynes, R.E.; Sabourin, P.J.; Hodgson, E. Identification of distinct hepatic and pulmonary forms of microsomal flavin-containing monooxygenase in the mouse and rabbit (1985), Biochem. Biophys. Res. Commun., 126, 1069-1075.
[Prough 1981] Prough, R.A.; Freeman, P.C.; Hines, R.N. The oxidation of hydrazine derivatives catalyzed by the purified liver microsomal FAD-containing monooxygenase (1981), J. Biol. Chem., 256, 4178-4184.
[Beaty 1981a] Beaty, N.B.; Ballou, D.P. The reductive half-reaction of liver microsomal FAD-containing monooxygenase (1981), J. Biol. Chem., 256, 4611-4618.
[Beaty 1981b] Beaty, N.B.; Ballou, D.P. The oxidative half-reaction of liver microsomal FAD-containing monooxygenase (1981), J. Biol. Chem., 256, 4619-4625.
[Guan 1991] Guan, S.; Falick, A.M.; Williams, D.E.; Cashman, J.R. Evidence for complex formation between rabbit lung flavin-containing monooxygenase and calreticulin (1991), Biochemistry, 30, 9892-9900.
[Gasser 1990] Gasser, R.; Tynes, R.E.; Lawton, M.P.; Korsmeyer, K.K.; Ziegler, D.M.; Philpot, R.M. The flavin-containing monooxygenase expressed in pig liver: primary sequence, distribution, and evidence for a single gene (1990), Biochemistry, 29, 119-124.
[Lawton 1990] Lawton, M.P.; Gasser, R.; Tynes, R.E.; Hodgson, E.; Philpot, R.M. The flavin-containing monooxygenase enzymes expressed in rabbit liver and lung are products of related but distinctly different genes (1990), J. Biol. Chem., 265, 5855-5861.
[Yamada 1990] Yamada, H.; Yuno, K.; Oguri, K.; Yoshimura, H. Multiplicity of liver microsomal flavin-containing monooxygenase in the guinea pig: its purification and characterization (1990), Arch. Biochem. Biophys., 280, 305-312.
[Tynes 1985b] Tynes, R.E.; Hodgson, E. Catalytic activity and substrate specificity of the flavin-containing monooxygenase in microsomal systems: characterization of the hepatic, pulmonary and renal enzymes of the mouse, rabbit, and rat (1985), Arch. Biochem. Biophys., 240, 77-93.
[Poulsen 1979b] Poulsen, L.L.; Hyslop, R.M.; Ziegler, D.M. S-Oxygenation of N-substituted thioureas catalyzed by the pig liver microsomal FAD-containing monooxygenase (1979), Arch. Biochem. Biophys., 198, 78-88.
[Paterson 1983] Paterson, J.R.; Hood, H.T.; Skellern, G.G. The role of porcine thyroid peroxidase and FAD-containing monooxygenase in the metabolism of 1-methyl-2-thioimidazole (methimazole) (1983), Biochem. Biophys. Res. Commun., 116, 449-455.
[Wu 1995] Wu, R.F.; Ichikawa, Y. An essential lysyl residue (Lys208) in the substrate-binding site of porcine FAD-containing monooxygenase (1995), Eur. J. Biochem., 229, 749-753.
[Schlenk 1994] Schlenk, D.; Li-Schlenk, R. Characterization of liver flavin-containing monooxygenase of the dogfish shark (Squalus acanthias) and partial purification of liver flavin-containing monooxygenase of the silky shark (Carcharhinus falciformis) (1994), Comp. Biochem. Physiol. B, 109, 655-664.
[Kawaji 1995] Kawaji, A.; Miki, T.; Takabatake, E. Partial purification and substrate specificity of flavin-containing monooxygenase from rat brain microsomes (1995), Biol. Pharm. Bull., 18, 1657-1659.
[Overby 1995] Overby, L.H.; Buckpitt, A.R.; Lawton, M.P.; Atta-Asafo-Adjei, E.; Schulze, J.; Philpot, R.M. Characterization of flavin-containing monooxygenase 5 (FMO5) cloned from human and guinea pig: evidence that the unique catalytic properties of FMO5 are not confined to the rabbit ortholog (1995), Arch. Biochem. Biophys., 317, 275-284.
[Wu 1994] Wu, R.F.; Ichikawa, Y. Characteristic properties and kinetic analysis with neurotoxins of porcine FAD-containing monooxygenase (1994), Biochim. Biophys. Acta, 1208, 204-210.
[Sadeque 1993] Sadeque, A.J.M.; Thummel, K.E.; Rettie, A.E. Purification of macacque liver flavin-containing monooxygenase: A form of the enzyme related immunochemically to an isoenzyme expressed selectively in adult human liver (1993), Biochim. Biophys. Acta, 1162, 127-134.
[Clement 1996] Clement, B.; Weide, M.; Ziegler, D.M. Inhibition of purified and membrane-bound flavin-containing monooxygenase 1 by (N,N-dimethylamino)stilbene carboxylates (1996), Chem. Res. Toxicol., 9, 599-604.
[Dolphin 2000] Dolphin, C.T.; Janmohamed, A.; Smith, R.L.; Shephard, E.A.; Phillips, I.R. Compound heterozygosity for missense mutations in the flavin-containing monooxygenase 3 (FMO3) gene in patients with fish-odour syndrome (2000), Pharmacogenetics, 10, 799-807.
[Peters 1995] Peters, L.D.; Livingstone, D.R.; Shenin-Johnson, S.; Hines, R.N.; Schlenk, D. Characterization of hepatic flavin monooxygenase from the marine teleost turbot (Scophthalmus maximus L.) (1995), Xenobiotica, 25, 121-131.
[Lattard 2001] Lattard, V.; Buronfosse, T.; Lachuer, J.; Longin-Sauvageon, C.; Moulin, C.; Benoit, E. Cloning, sequencing, tissue distribution, and heterologous expression of rat flavin-containing monooxygenase 3 (2001), Arch. Biochem. Biophys., 391, 30-40.
[Sumizu 1962] Sumizu, K. Oxidation of hypotaurine in rat liver (1962), Biochim. Biophys. Acta, 63, 210 - 212.
[Reid 2004] Reid, J.M.; Walker, D.L.; Miller, J.K.; Benson, L.M.; Tomlinson, A.J.; Naylor, S.; Blajeski, A.L.; LoRusso, P.M.; Ames, M.M. The metabolism of pyrazoloacridine (NSC 366140) by cytochromes P450 and flavin monooxygenase in human liver microsomes (2004), Clin. Cancer Res., 10, 1471-1480.
[Raza 2004] Raza, H.; Bhagwat, S.V.; John, A. Flavin-containing monooxygenase activity in camel tissues: comparison with rat and human liver enzymes (2004), Comp. Biochem. Physiol. C, 139, 289-293.
[Wu 2004] Wu, R.F.; Liao, C.X.; Tomita, S.; Ichikawa, Y.; Terada, L.S. Porcine FAD-containing monooxygenase metabolizes lidocaine, bupivacaine and propranolol in vitro (2004), Life Sci., 75, 1011-1019.
[Schlenk 2004] Schlenk, D.; Yeung, C.; Rettie, A. Unique monooxygenation pattern indicates novel flavin-containing monooxygenase in liver of rainbow trout (2004), Mar. Environ. Res., 58, 499-503.
[Stevens 2003] Stevens, J.C.; Melton, R.J.; Zaya, M.J.; Engel, L.C. Expression and characterization of functional dog flavin-containing monooxygenase 1 (2003), Mol. Pharmacol., 63, 271-275.
[Furnes 2004] Furnes, B.; Schlenk, D. Evaluation of xenobiotic N- and S-oxidation by variant flavin-containing monooxygenase 1 (FMO1) enzymes (2004), Toxicol. Sci., 78, 196-203.
[Elfarra 2005] Elfarra, A.A.; Krause, R.J. Potential roles of flavin-containing monooxygenases in sulfoxidation reactions of L-methionine, N-acetyl-L-methionine and peptides containing L-methionine (2005), Biochim. Biophys. Acta, 1703, 183-189.
[Rasooly 2007] Rasooly, R.; Kelley, D.S.; Greg, J.; Mackey, B.E. Dietary trans 10, cis 12-conjugated linoleic acid reduces the expression of fatty acid oxidation and drug detoxification enzymes in mouse liver (2007), Br. J. Nutr., 97, 58-66.
[Demirdoegen 2005] Demirdoegen, B.C.; Adali, O. Characterization and modulation by drugs of sheep liver microsomal flavin monooxygenase activity (2005), Cell Biochem. Funct., 23, 245-251.
[Qian 2006] Qian, L.; Ortiz de Montellano, P.R. Oxidative activation of thiacetazone by the Mycobacterium tuberculosis flavin monooxygenase EtaA and human FMO1 and FMO3 (2006), Chem. Res. Toxicol., 19, 443-449.
[Furnes 2005] Furnes, B.; Schlenk, D. Extrahepatic metabolism of carbamate and organophosphate thioether compounds by the flavin-containing monooxygenase and cytochrome P450 systems (2005), Drug Metab. Dispos., 33, 214-218.
[Borbas 2006a] Borbas, T.; Zhang, J.; Cerny, M.A.; Liko, I.; Cashman, J.R. Investigation of structure and function of a catalytically efficient variant of the human flavin-containing monooxygenase form 3 (2006), Drug Metab. Dispos., 34, 1995-2002.
[Krueger 2006b] Krueger, S.K.; Vandyke, J.E.; Williams, D.E.; Hines, R.N. The role of flavin-containing monooxygenase (FMO) in the metabolism of tamoxifen and other tertiary amines (2006), Drug Metab. Rev., 38, 139-147.
[Koukouritaki 2007] Koukouritaki, S.B.; Poch, M.T.; Henderson, M.C.; Siddens, L.K.; Krueger, S.K.; VanDyke, J.E.; Williams, D.E.; Pajewski, N.M.; Wang, T.; Hines, R.N. Identification and functional analysis of common human flavin-containing monooxygenase 3 genetic variants (2007), J. Pharmacol. Exp. Ther., 320, 266-273.
[Zhou 2006] Zhou, J.; Shephard, E.A. Mutation, polymorphism and perspectives for the future of human flavin-containing monooxygenase 3 (2006), Mutat. Res., 612, 165-171.
[Krueger 2005] Krueger, S.K.; Williams, D.E. Mammalian flavin-containing monooxygenases: structure/function, genetic polymorphisms and role in drug metabolism (2005), Pharmacol. Ther., 106, 357-387.
[Siddens 2008] Siddens, L.K.; Henderson, M.C.; Vandyke, J.E.; Williams, D.E.; Krueger, S.K. Characterization of mouse flavin-containing monooxygenase transcript levels in lung and liver, and activity of expressed isoforms (2008), Biochem. Pharmacol., 75, 570-579.
[Phillips 2007a] Phillips, I.R.; Francois, A.A.; Shephard, E.A. The flavin-containing monooxygenases (FMOs): genetic variation and its consequences for the metabolism of therapeutic drugs (2007), Curr. Pharmacogenomics, 5, 292-313.
[Zhang 2007] Zhang, J.; Cerny, M.A.; Lawson, M.; Mosadeghi, R.; Cashman, J.R. Functional activity of the mouse flavin-containing monooxygenase forms 1, 3, and 5 (2007), J. Biochem. Mol. Toxicol., 21, 206-215.
[Alfieri 2008] Alfieri, A.; Malito, E.; Orru, R.; Fraaije, M.W.; Mattevi, A. Revealing the moonlighting role of NADP in the structure of a flavin-containing monooxygenase (2008), Proc. Natl. Acad. Sci. USA, 105, 6572-6577.
[Phillips 2008] Phillips, I.R.; Shephard, E.A. Flavin-containing monooxygenases: mutations, disease and drug response (2008), Trends Pharmacol. Sci., 29, 294-301.
[Mitchell 2008] Mitchell, S. Flavin mono-oxygenase (FMO) - The other oxidase (2008), Curr. Drug Metab., 9, 280-284.
[Novick 2008] Novick, R.M.; Elfarra, A.A. Purification and characterization of flavin-containing monooxygenase isoform 3 from rat kidney microsomes (2008), Drug Metab. Dispos., 36, 2468-2474.
[Francois 2009] Francois, A.A.; Nishida, C.R.; de Montellano, P.R.; Phillips, I.R.; Shephard, E.A. Human flavin-containing monooxygenase 2.1 catalyzes oxygenation of the antitubercular drugs thiacetazone and ethionamide (2009), Drug Metab. Dispos., 37, 178-186.
[Krueger 2009] Krueger, S.K.; Henderson, M.C.; Siddens, L.K.; VanDyke, J.E.; Benninghoff, A.D.; Karplus, P.A.; Furnes, B.; Schlenk, D.; Williams, D.E. Characterization of sulfoxygenation and structural implications of human flavin-containing monooxygenase isoform 2 (FMO2.1) variants S195L and N413K (2009), Drug Metab. Dispos., 37, 1785-1791.
[Henderson 2008] Henderson, M.C.; Siddens, L.K.; Morre, J.T.; Krueger, S.K.; Williams, D.E. Metabolism of the anti-tuberculosis drug ethionamide by mouse and human FMO1, FMO2 and FMO3 and mouse and human lung microsomes (2008), Toxicol. Appl. Pharmacol., 233, 420-427.
[Aktas 2009] Aktas, D.; Can Demirdögen, B.; Adali, O. Metabolism of methimazole by bovine liver microsomal flavine monooxygenase: modulation by imipramine and chlorpromazine, comparison with sheep enzyme (2009), Turk. J. Biochem., 34, 44-50.
[Castrignano 2010] Castrignano, S.; Sadeghi, S.J.; Gilardi, G. Electro-catalysis by immobilised human flavin-containing monooxygenase isoform 3 (hFMO3) (2010), Anal. Bioanal. Chem., 398, 1403-1409.
[Driscoll 2010] Driscoll, J.P.; Aliagas, I.; Harris, J.J.; Halladay, J.S.; Khatib-Shahidi, S.; Deese, A.; Segraves, N.; Khojasteh-Bakht, S.C. Formation of a quinoneimine intermediate of 4-fluoro-N-methylaniline by FMO1: carbon oxidation plus defluorination (2010), Chem. Res. Toxicol., 23, 861-863.
[Reddy 2010] Reddy, R.R.; Ralph, E.C.; Motika, M.S.; Zhang, J.; Cashman, J.R. Characterization of human flavin-containing monooxygenase (FMO) 3 and FMO5 expressed as maltose-binding protein fusions (2010), Drug Metab. Dispos., 38, 2239-2245.
[Rioz-Martinez 2011] Rioz-Martinez, A.; Kopacz, M.; de Gonzalo, G.; Torres Pazmino, D.E.; Gotor, V.; Fraaije, M.W. Exploring the biocatalytic scope of a bacterial flavin-containing monooxygenase (2011), Org. Biomol. Chem., 9, 1337-1341.
[Lang 1998] Lang, D.H.; Yeung, C.K.; Peter, R.M.; Ibarra, C.; Gasser, R.; Itagaki, K.; Philpot, R.M.; Rettie, A.E. Isoform specificity of trimethylamine N-oxygenation by human flavin-containing monooxygenase (FMO) and P450 enzymes: selective catalysis by FMO3 (1998), Biochem. Pharmacol., 56, 1005-1012.
[Han 2013] Han, A.; Robinson, R.M.; Badieyan, S.; Ellerbrock, J.; Sobrado, P. Tryptophan-47 in the active site of Methylophaga sp. strain SK1 flavin-monooxygenase is important for hydride transfer (2013), Arch. Biochem. Biophys., 532, 46-53.
[Uno 2013] Uno, Y.; Shimizu, M.; Yamazaki, H. Molecular and functional characterization of flavin-containing monooxygenases in cynomolgus macaque (2013), Biochem. Pharmacol., 85, 1837-1847.
[Cho 2011] Cho, H.J.; Cho, H.Y.; Kim, K.J.; Kim, M.H.; Kim, S.W.; Kang, B.S. Structural and functional analysis of bacterial flavin-containing monooxygenase reveals its ping-pong-type reaction mechanism (2011), J. Struct. Biol., 175, 39-48.
[Catucci 2017] Catucci, G.; Polignano, I.; Cusumano, D.; Medana, C.; Gilardi, G.; Sadeghi, S.J. Identification of human flavin-containing monooxygenase 3 substrates by a colorimetric screening assay (2017), Anal. Biochem., 522, 46-52 .
[Siddens 2014] Siddens, L.K.; Krueger, S.K.; Henderson, M.C.; Williams, D.E. Mammalian flavin-containing monooxygenase (FMO) as a source of hydrogen peroxide (2014), Biochem. Pharmacol., 89, 141-147 .
[Ameria 2015] Ameria, S.P.; Jung, H.S.; Kim, H.S.; Han, S.S.; Kim, H.S.; Lee, J.H. Characterization of a flavin-containing monooxygenase from Corynebacterium glutamicum and its application to production of indigo and indirubin (2015), Biotechnol. Lett., 37, 1637-1644 .
[Tanino 2017] Tanino, T.; Bando, T.; Komada, A.; Nojiri, Y.; Okada, Y.; Ueda, Y.; Sakurai, E. Hepatic flavin-containing monooxygenase 3 enzyme suppressed by type 1 allergy-produced nitric oxide (2017), Drug Metab. Dispos., 45, 1189-1196 .
[Phillips 2017] Phillips, I.R.; Shephard, E.A. Drug metabolism by flavin-containing monooxygenases of human and mouse (2017), Expert. Opin. Drug Metab. Toxicol., 13, 167-181 .
[Catucci 2018] Catucci, G.; Bortolussi, S.; Rampolla, G.; Cusumano, D.; Gilardi, G.; Sadeghi, S.J. Flavin-containing monooxygenase 3 polymorphic variants significantly affect clearance of tamoxifen and clomiphene (2018), Basic Clin. Pharmacol. Toxicol., 123, 687-691 .
[Chen 2019] Chen, M.; Guan, B.; Xu, H.; Yu, F.; Zhang, T.; Wu, B. The molecular mechanism regulating diurnal rhythm of flavin-containing monooxygenase 5 in mouse liver (2019), Drug Metab. Dispos., 47, 1333-1342 .
[Veeravalli 2020] Veeravalli, S.; Phillips, I.R.; Freire, R.T.; Varshavi, D.; Everett, J.R.; Shephard, E.A. Flavin-containing monooxygenase 1 catalyzes the production of taurine from hypotaurine (2020), Drug Metab. Dispos., 48, 378-385 .
[Matsumoto 2021] Matsumoto, K.; Hasegawa, T.; Ohara, K.; Kamei, T.; Koyanagi, J.; Akimoto, M. Role of human flavin-containing monooxygenase (FMO) 5 in the metabolism of nabumetone Baeyer-Villiger oxidation in the activation of the intermediate metabolite, 3-hydroxy nabumetone, to the active metabolite, 6-methoxy-2-naphthylacetic acid in vitro (2021), Xenobiotica, 51, 155-166 .